Cysteine Metabolism (SMP0002309, PW002383)

Organism: Saccharomyces cerevisiae
Category: Metabolite Pathway / Metabolic

Reactions and transport
1. L-Aspartic acid + Adenosine triphosphate => Adenosine diphosphate + L-Aspartyl-4-phosphate; enzyme: aspartokinase (HOM3); EC 2.7.2.4
2. Hydrogen Ion + L-Aspartyl-4-phosphate + NADPH => NADP + L-Aspartate-semialdehyde + Phosphate; enzyme: aspartic beta semi-aldehyde dehydrogenase (HOM2); EC 1.2.1.11
3. L-Aspartate-semialdehyde + Hydrogen Ion + NADPH => L-Homoserine + NADP; enzyme: Homoserine dehydrogenase (HOM6); EC 1.1.1.3
4. L-Homoserine + Acetyl-CoA => Coenzyme A + Acetylhomoserine; enzyme: homoserine O-trans-acetylase (MET2); EC 2.3.1.31
5. Hydrogen sulfide + Acetylhomoserine => Homocysteine + Hydrogen Ion + Acetic acid; enzyme: O-acetylhomoserine (thiol)-lyase (MET17); EC 2.5.1.49,2.5.1.47
6. Homocysteine + L-Serine => Water + L-Cystathionine; enzyme: cystathionine beta-synthase (CYS4); EC 4.2.1.22
7. Water + L-Cystathionine => Ammonium + 2-Ketobutyric acid + L-Cysteine; enzyme: cystathionine gamma-lyase (CYS3); EC 4.4.1.1
8. L-Cysteine => Hydrogen sulfide + Hydrogen Ion + 2-aminoprop-2-enoate; enzyme: cystathionine gamma-lyase (CYS3)
9. 2-aminoprop-2-enoate => 2-iminopropanoate; spontaneous
10. Water + 2-iminopropanoate + Hydrogen Ion => Ammonium + Pyruvic acid; spontaneous
11. Homocysteine + Ammonium + Pyruvic acid => Water + L-Cystathionine; enzyme: cystathionine beta-lyase (IRC7, STR3); EC 4.4.1.8
12. Acetylhomoserine + L-Cysteine => L-Cystathionine + Hydrogen Ion + Acetic acid; spontaneous

Linked pathways
Endocytosis

Proteins
cystathionine beta-lyase (IRC7, P43623); O-acetylhomoserine (thiol)-lyase (MET17, P06106); cystathionine beta-synthase (CYS4, P32582); cystathionine beta-lyase subunit 2 (STR3, P53101); homoserine O-trans-acetylase (MET2, P08465); cystathionine gamma-lyase (CYS3, P31373); aspartic beta semi-aldehyde dehydrogenase (HOM2, P13663); Homoserine dehydrogenase (HOM6, P31116); aspartokinase (HOM3, P10869)

Metabolites
2-Ketobutyric acid; 2-aminoprop-2-enoate; 2-iminopropanoate; Acetic acid; Acetyl-CoA; Acetylhomoserine; Adenosine diphosphate; Adenosine triphosphate; Ammonium; Coenzyme A; Homocysteine; Hydrogen Ion; Hydrogen sulfide; L-Aspartate-semialdehyde; L-Aspartic acid; L-Aspartyl-4-phosphate; L-Cystathionine; L-Cysteine; L-Homoserine; L-Serine; NADP; NADPH; Phosphate; Pyruvic acid; Water

Summary
The biosynthesis of cysteine begins with aspartate being phosphorylated into L-aspartyl-4-phosphate through an ATP driven aspartate kinase. L-aspartyl-4-phosphate is then catabolized through an NADPH dependent Aspartic Beta-Semiladehyde dehydrogenase resulting in the release of L-aspartate semialdehyde which is transformed into a homoserine through a Homoserine dehydrogenase. Homeserine in turn is acetylated through a homoserine O-trans-acetylase resulting in the release of O-acetyl-L-homoserine. The latter compound interacts with hydrogen sulfide through a O-acetylhomoserine (thiol)-lyase resulting in the release of L-homocysteine. L-homocysteine reacts with serine through a cystathionine beta synthase resulting in the release of water and L-cystathionine. This compound in turn can be turned into cysteine by reacting with water through a cystathionine gama-lyase. Cysteine can be turned back to L-cystathionine by reacting with a acetyl-L-homoserine spontaneously, thus resulting in L-cystathionine. Cysteine can also be degraded by reacting with a cystathionine gamma lyase resulting in the release of hydrogen sulfide, a hydrogen ion and 2-aminoprop-2-enoate which can spontaneously be converted into 2-iminopropanoate and further degraded into pyruvic acid.

References
PMID 10509018, PMID 1732168, PMID 16000837, PMID 3552887, PMID 9169873, PMID 24374639, PMID 7765825, PMID 3022238, PMID 9169871, PMID 7670463, PMID 8686379, PMID 9046087, PMID 9169869, PMID 8585325, PMID 8366024